Complex: IL-13 receptor-IL-13 complex
Species: Homo sapiens
Database: CORUM
Description: The same complex has also been identified by binding and affinity-labeling assays in HEK293T cells (PMID:8910586). Assembly of the complex occurs in a stepwise fashion. IL-13 is first recruited by IL-13Ralpha1, followed by binding of the binary IL-13/IL-13Ralpha1 complex to IL-4Ralpha1 to form the ternary signaling complex (PMID:18243101). IL-13 alone has no measurable affinity for IL-4Ralpha (PMID:12354755).
Synonyms: IL13-IL13RA1-IL4R complex; IL-4RA -IL-13RA1-IL13 complex
Functions: regulation of cytokine production; immune response; interleukin-13 receptor activity; cytokine-mediated signaling pathway; response to interleukin-13; positive regulation of T-helper 2 cell differentiation; regulation of receptor signaling pathway via JAK-STAT; regulation of inflammatory response
Drugs: The monoclonal antibody tralokinumab binds IL-13 with high affinity and prevents the interaction of IL-13 with IL-13Ralpha1 (IL13RA1) and subsequent interaction of the IL13-IL13Ralpha1 heterodimer with IL4Ralpha. (PMID: 27956146, 37554517) The monoclonal antibody dupilumab is an interleukin-4 receptor alpha subunit (IL4R) antagonist that disrupts IL-4 and IL-13 signaling to inhibit the production of pro-inflammatory cytokines (PMID: 37283511).
Cell line: in vitro, human cDNAs expressed in insect cells
Purification: cross-linking study; x-ray crystallography
Reference: PMID 18243101

Subunits (3):
- IL13 (interleukin 13): Interleukin-13
- IL4R (interleukin 4 receptor): Interleukin-4 receptor subunit alpha
- IL13RA1 (interleukin 13 receptor subunit alpha 1): Interleukin-13 receptor subunit alpha-1
